2-Chloroadenosine
Rattus norvegicus, Comparative Toxicogenomics Database, MeSH D015762

Interactions in context:
- 2-Chloroadenosine inhibits the reaction [Phenylephrine results in increased expression of NPPA mRNA] (PMID 15452191)
- 2-Chloroadenosine inhibits the reaction [Phenylephrine results in increased expression of RGS2 mRNA] (PMID 15452191)

Effects on cell and tissue processes:
- 2-Chloroadenosine results in decreased regulation of heart rate, in Cardiovascular System (PMID 2203898)
- 8-(4-sulfophenyl)theophylline inhibits the reaction [2-Chloroadenosine results in decreased regulation of heart rate], in Cardiovascular System (PMID 2203898)
- 2-Chloroadenosine results in increased vasodilation, in Cardiovascular System (PMID 2203898)
